Organism: Homo sapiens
Source: UbiBrowser, known E3 ligase substrates

Substrates (5):
- ESR1 (estrogen receptor 1): PMID 20130088
- NFE2L2 (NFE2 like bZIP transcription factor 2): PMID 23274085
- POLR2A (RNA polymerase II subunit A): PMID 30349055
- RPS6KB1 (ribosomal protein S6 kinase B1): PMID 18279656
- SUFU (SUFU negative regulator of hedgehog signaling): PMID 33499884

E3 family: RING
E3 ubiquitin ligase: RBX1 (ring-box 1)
